Regulated entity: VAMP4
Type: protein
Organism: Homo sapiens
Identifier: O75379
Protein name: Vesicle-associated membrane protein 4

Curated causal relations that act on it:
- CSNK2A1 (Casein kinase II subunit alpha) up-regulates VAMP4 by phosphorylation at Ser30 (RNLLEDDsDEEEDFF).
  Evidence (PMID 14608369; Homo sapiens): The r-snare vamp4, which contains a dileucine motif, binds to the ap-1 or the ggas. Serine 20 and leucines 25,26 are essential for this binding. Ap-1 association with vamp4 is enhanced when serine 30 is phosphorylated by casein kinase 2. This phosphorylation-dependent modulation of ap-1 binding is mediated by pacs-1 (phosphofurin acidic cluster sorting protein). Ablation of both the dileucine motif and serine 30 results in a dramatic mislocalization of vamp4 in the regulated secretory pathway.